Pathway: chorismate biosynthesis
Organism: Halobacterium salinarum (strain ATCC 700922 / JCM 11081 / NRC-1) (Halobacterium halobium)

Class: Metabolic intermediate biosynthesis

Member: 3-phosphoshikimate 1-carboxyvinyltransferase, gene aroA (VNG_1232G), UniProt Q9HQC1, EC 2.5.1.19
  3-phosphoshikimate + phosphoenolpyruvate => 5-O-(1-carboxyvinyl)-3-phosphoshikimate + phosphate [RHEA:21256]
  Location: Cytoplasm
  Function: Catalyzes the transfer of the enolpyruvyl moiety of phosphoenolpyruvate (PEP) to the 5-hydroxyl of shikimate-3-phosphate (S3P) to produce enolpyruvyl shikimate-3-phosphate and inorganic phosphate.
  Evidence for the pathway: by sequence model

Sub-pathway: chorismate from D-erythrose 4-phosphate and phosphoenolpyruvate
Step 3 of 7: 3-dehydroquinate dehydratase, gene aroD (VNG_0314G), UniProt Q9HSB4, EC 4.2.1.10
  3-dehydroquinate = 3-dehydroshikimate + H2O [RHEA:21096]
  Evidence for the pathway: by sequence model
Step 4 of 7: Shikimate dehydrogenase (NADP(+)), gene aroE (VNG_0382G), UniProt Q9HS68, EC 1.1.1.25
  shikimate + NADP(+) = 3-dehydroshikimate + NADPH + H(+) [RHEA:17737]
  Function: Involved in the biosynthesis of the chorismate, which leads to the biosynthesis of aromatic amino acids. Catalyzes the reversible NADPH linked reduction of 3-dehydroshikimate (DHSA) to yield shikimate (SA).
  Evidence for the pathway: by sequence model
Step 5 of 7: Shikimate kinase, gene aroK (VNG_1245C), UniProt Q9HQB0, EC 2.7.1.71
  shikimate + ATP = 3-phosphoshikimate + ADP + H(+) [RHEA:13121]
  Location: Cytoplasm
Step 7 of 7: Chorismate synthase, gene aroC (VNG_1230G), UniProt Q9HQC2, EC 4.2.3.5
  5-O-(1-carboxyvinyl)-3-phosphoshikimate = chorismate + phosphate [RHEA:21020]
  Cofactors: FMNH2
  Function: Catalyzes the anti-1,4-elimination of the C-3 phosphate and the C-6 proR hydrogen from 5-enolpyruvylshikimate-3-phosphate (EPSP) to yield chorismate, which is the branch point compound that serves as the starting substrate for the three terminal pathways of aromatic amino acid biosynthesis. This reaction introduces a second double bond into the aromatic ring system.
  Evidence for the pathway: by sequence model
